ARC92-Mediator complex

Organism: Homo sapiens

Subunits:
Cell division protein kinase 8 (CDK8, UniProt P49336), EC 2.7.11.22; 2.7.11.23. Component of the Mediator complex, a coactivator involved in regulated gene transcription of nearly all RNA polymerase II-dependent genes. Mediator functions as a bridge to convey information from gene-specific regulatory proteins to the basal RNA polymerase II transcription machinery. Mediator is recruited to promoters by direct interactions with regulatory proteins and serves as a scaffold for the assembly of a functional preinitiation complex with RNA polymerase II and the general transcription factors. Phosphorylates the CTD (C-terminal domain) of the large subunit of RNA polymerase II (RNAp II), which may inhibit the formation of a transcription initiation complex. Phosphorylates CCNH leading to down-regulation of the TFIIH complex and transcriptional repression. Recruited through interaction with MAML1 to hyperphosphorylate the intracellular domain of NOTCH, leading to its degradation
Mediator of RNA polymerase II transcription subunit 1 (MED1, UniProt Q15648). Component of the Mediator complex, a coactivator involved in the regulated transcription of nearly all RNA polymerase II-dependent genes. Mediator functions as a bridge to convey information from gene-specific regulatory proteins to the basal RNA polymerase II transcription machinery. Mediator is recruited to promoters by direct interactions with regulatory proteins and serves as a scaffold for the assembly of a functional preinitiation complex with RNA polymerase II and the general transcription factors.
Mediator of RNA polymerase II transcription subunit 12 (MED12, UniProt Q93074). Component of the Mediator complex, a coactivator involved in the regulated transcription of nearly all RNA polymerase II-dependent genes. Mediator functions as a bridge to convey information from gene-specific regulatory proteins to the basal RNA polymerase II transcription machinery. Mediator is recruited to promoters by direct interactions with regulatory proteins and serves as a scaffold for the assembly of a functional preinitiation complex with RNA polymerase II and the general transcription factors. This subunit may specifically regulate transcription of targets of the Wnt signaling pathway and SHH signaling pathway.
Mediator of RNA polymerase II transcription subunit 13 (MED13, UniProt Q9UHV7). Component of the Mediator complex, a coactivator involved in the regulated transcription of nearly all RNA polymerase II-dependent genes. Mediator functions as a bridge to convey information from gene-specific regulatory proteins to the basal RNA polymerase II transcription machinery. Mediator is recruited to promoters by direct interactions with regulatory proteins and serves as a scaffold for the assembly of a functional preinitiation complex with RNA polymerase II and the general transcription factors.
Mediator of RNA polymerase II transcription subunit 14 (MED14, UniProt O60244). Component of the Mediator complex, a coactivator involved in the regulated transcription of nearly all RNA polymerase II-dependent genes. Mediator functions as a bridge to convey information from gene-specific regulatory proteins to the basal RNA polymerase II transcription machinery. Mediator is recruited to promoters by direct interactions with regulatory proteins and serves as a scaffold for the assembly of a functional preinitiation complex with RNA polymerase II and the general transcription factors.
Mediator of RNA polymerase II transcription subunit 15 (MED15, UniProt Q96RN5). Component of the Mediator complex, a coactivator involved in the regulated transcription of nearly all RNA polymerase II-dependent genes. Mediator functions as a bridge to convey information from gene-specific regulatory proteins to the basal RNA polymerase II transcription machinery. Mediator is recruited to promoters by direct interactions with regulatory proteins and serves as a scaffold for the assembly of a functional preinitiation complex with RNA polymerase II and the general transcription factors. Required for cholesterol-dependent gene regulation. Positively regulates the Nodal signaling pathway.
Mediator of RNA polymerase II transcription subunit 16 (MED16, UniProt Q9Y2X0). Component of the Mediator complex, a coactivator involved in the regulated transcription of nearly all RNA polymerase II-dependent genes. Mediator functions as a bridge to convey information from gene-specific regulatory proteins to the basal RNA polymerase II transcription machinery. Mediator is recruited to promoters by direct interactions with regulatory proteins and serves as a scaffold for the assembly of a functional preinitiation complex with RNA polymerase II and the general transcription factors.
Mediator of RNA polymerase II transcription subunit 17 (MED17, UniProt Q9NVC6). Component of the Mediator complex, a coactivator involved in the regulated transcription of nearly all RNA polymerase II-dependent genes. Mediator functions as a bridge to convey information from gene-specific regulatory proteins to the basal RNA polymerase II transcription machinery. Mediator is recruited to promoters by direct interactions with regulatory proteins and serves as a scaffold for the assembly of a functional preinitiation complex with RNA polymerase II and the general transcription factors.
Mediator of RNA polymerase II transcription subunit 23 (MED23, UniProt Q9ULK4). Required for transcriptional activation subsequent to the assembly of the preinitiation complex (By similarity). Component of the Mediator complex, a coactivator involved in the regulated transcription of nearly all RNA polymerase II-dependent genes. Mediator functions as a bridge to convey information from gene-specific regulatory proteins to the basal RNA polymerase II transcription machinery. Mediator is recruited to promoters by direct interactions with regulatory proteins and serves as a scaffold for the assembly of a functional preinitiation complex with RNA polymerase II and the general transcription factors. Required for transcriptional activation by adenovirus E1A protein. Required for ELK1-dependent transcriptional activation in response to activated Ras signaling.
Mediator of RNA polymerase II transcription subunit 25 (MED25, UniProt Q71SY5). Component of the Mediator complex, a coactivator involved in the regulated transcription of nearly all RNA polymerase II-dependent genes. Mediator functions as a bridge to convey information from gene-specific regulatory proteins to the basal RNA polymerase II transcription machinery. Mediator is recruited to promoters by direct interactions with regulatory proteins and serves as a scaffold for the assembly of a functional preinitiation complex with RNA polymerase II and the general transcription factors. Required for RARA/RXRA-mediated transcription.
Mediator of RNA polymerase II transcription subunit 26 (MED26, UniProt O95402). Component of the Mediator complex, a coactivator involved in the regulated transcription of nearly all RNA polymerase II-dependent genes. Mediator functions as a bridge to convey information from gene-specific regulatory proteins to the basal RNA polymerase II transcription machinery. Mediator is recruited to promoters by direct interactions with regulatory proteins and serves as a scaffold for the assembly of a functional preinitiation complex with RNA polymerase II and the general transcription factors.
Mediator of RNA polymerase II transcription subunit 6 (MED6, UniProt O75586). Component of the Mediator complex, a coactivator involved in the regulated transcription of nearly all RNA polymerase II-dependent genes. Mediator functions as a bridge to convey information from gene-specific regulatory proteins to the basal RNA polymerase II transcription machinery. Mediator is recruited to promoters by direct interactions with regulatory proteins and serves as a scaffold for the assembly of a functional preinitiation complex with RNA polymerase II and the general transcription factors.
Mediator of RNA polymerase II transcription subunit 7 (MED7, UniProt O43513). Component of the Mediator complex, a coactivator involved in the regulated transcription of nearly all RNA polymerase II-dependent genes. Mediator functions as a bridge to convey information from gene-specific regulatory proteins to the basal RNA polymerase II transcription machinery. Mediator is recruited to promoters by direct interactions with regulatory proteins and serves as a scaffold for the assembly of a functional preinitiation complex with RNA polymerase II and the general transcription factors.